A compound

Properties:
- Formula: C16H16
- Exact mass: 208.1252
- Mol weight: 208.2982

Name of this compound: cis-1,2-Diphenylcyclobutane
KEGG compound C14467

Cross-references:
- CAS: 7694-30-6
- PubChem: 17395467
- ChEBI: 35077
- NIKKAJI: J133.025J
